fosfomycin biosynthesis (MetaCyc pathway; reactions matched in BKMS-react)

- phosphoenolpyruvate mutase (EC 5.4.2.9): phosphoenolpyruvate = 3-phosphonopyruvate
   note: natural substrates
   ids: KEGG R00661; MetaCyc PHOSPHOENOLPYRUVATE-MUTASE-RXN; BRENDA BR48374
- phosphonoacetaldehyde reductase (NADH) (EC 1.1.1.309): 2-hydroxyethylphosphonate + NAD+ = phosphonoacetaldehyde + NADH + H+
   note: natural substrates
   ids: MetaCyc RXN-9009; BRENDA BR49249
- 2-hydroxyethylphosphonate cytidylyltransferase (EC 2.7.7.104): 2-hydroxyethylphosphonate + CTP = cytidine 5'-{[hydroxy(2-hydroxyethyl)phosphonoyl]phosphate} + diphosphate
   note: natural substrates
   ids: MetaCyc RXN-19876; BRENDA BR53081
- cytidylyl-2-hydroxyethylphosphonate methyltransferase (EC 2.1.1.308): 2 S-Adenosyl-L-methionine + Cytidine 5'-{[hydroxy(2-hydroxyethyl)phosphonoyl]phosphate} + Reduced acceptor <=> S-Adenosyl-L-homocysteine + 5'-Deoxyadenosine + L-Methionine + Cytidine 5'-{[hydroxy(2-hydroxypropyl)phosphonoyl]phosphate} + Acceptor
   note: natural substrates, generic
   ids: MetaCyc RXN-9010
- phosphonopyruvate decarboxylase (EC 4.1.1.82): 3-phosphonopyruvate = 2-phosphonoacetaldehyde + CO2
   note: natural substrates
   ids: KEGG R04053; MetaCyc 4.1.1.82-RXN; SABIO-RK 3786; BRENDA BR48645
-  (EC 3.6.1); no enzyme assigned: Cytidine 5'-{[hydroxy(2-hydroxypropyl)phosphonoyl]phosphate} + H2O <=> (S)-2-Hydroxypropylphosphonate + CMP
   note: natural substrates
   ids: MetaCyc RXN-19877
- (S)-2-hydroxypropylphosphonic acid epoxidase (EC 1.11.1.23): (S)-2-hydroxypropylphosphonate + H2O2 = (1R,2S)-1,2-epoxypropylphosphonate + 2 H2O
   note: natural substrates
   ids: KEGG R08863; MetaCyc RXN-9011; BRENDA BR49248
Gene names in square brackets are Swiss-Prot proteins with that EC number.